MNXR113624: UDP-N-acetyl-alpha-D-glucosamine hydro-lyase

Reaction: UDP-N-acetyl-alpha-D-glucosamine = UDP-2-acetamido-2,6-dideoxy-alpha-D-xylo-hex-4-ulose + H2O
Mass and charge balanced.
EC numbers: 4.2.1.135 (UDP-N-acetylglucosamine 4,6-dehydratase (configuration-retaining))

The same reaction in each source database:
- KEGG R10266 (UDP-N-acetyl-alpha-D-glucosamine hydro-lyase): UDP-N-acetyl-alpha-D-glucosamine <=> UDP-2-acetamido-4-dehydro-2,6-dideoxyglucose + H2O
- MetaCyc RXN-13252 (UDP-N-acetyl--D-glucosamine hydro-lyase (retaining; UDP-2-acetamido-2,6-dideoxy--D-xylo-hex-4-ulose-forming)): UDP-N-acetyl-alpha-D-glucosamine => UDP-2-acetamido-2,6-dideoxy-alpha-D-xylo-hex-4-ulose + H2O
- Rhea 30823: UDP-N-acetyl-alpha-D-glucosamine = UDP-2-acetamido-2,6-dideoxy-alpha-D-xylo-hex-4-ulose + H2O
- ModelSEED rxn44148 (UDP-N-acetyl--D-glucosamine hydro-lyase (retaining, UDP-2-acetamido-2,6-dideoxy--D-xylo-hex-4-ulose-forming)): UDP-N-acetylglucosamine = H2O + UDP-2-acetamido-2,6-dideoxy-alpha-D-xylo-4-hexulose
